Pathway: L-tryptophan degradation via pyruvate pathway
Organism: Escherichia coli O6:H1 (strain CFT073 / ATCC 700928 / UPEC)

Class: Amino-acid degradation

Sub-pathway: indole and pyruvate from L-tryptophan
Step 1 of 1: Tryptophanase, gene tnaA (c4631), UniProt Q8FBV2, EC 4.1.99.1
  L-tryptophan + H2O = indole + pyruvate + NH4(+) [RHEA:19553]
  Cofactors: pyridoxal 5'-phosphate
  Evidence for the pathway: by sequence model
